Reaction: CPD-5170 + a dolichyl beta-D-glucosyl phosphate = CPD-18076 + H(+) + C80 dolichol phosphate
Mass and charge balanced.
Compounds:
- CPD-5170 (MNXM1370988; seedM:cpd24563), C162H268N2O72P2, charge -2, SMILES CC(=O)N[C@@H]1[C@H](O[C@@H]2[C@H](O)[C@@H](NC(C)=O)[C@@H](OP(=O)([O-])OP(=O)([O-])OCCC(C)CC/C=C(/C)CC/C=C(/C)CC/C=C(/C)CC/C=C(/C)CC/C=C(/C)CC/C=C(/C)CC/C=C(/C)CC/C=C(/C)CC/C=C(/C)CC/C=C(/C)CC/C=C(/C)CC/C=C(/C)CC/C=C(\C)CC/C=C(\C)CCC=C(C)C)O[C@@H]2CO)O[C@H](CO)[C@@H](O[C@@H]2O[C@H](CO[C@H]3O[C@H](CO[C@H]4O[C@H](CO)[C@@H](O)[C@H](O)[C@@H]4O[C@H]4O[C@H](CO)[C@@H](O)[C@H](O)[C@@H]4O)[C@@H](O)[C@H](O[C@H]4O[C@H](CO)[C@@H](O)[C@H](O)[C@@H]4O[C@H]4O[C@H](CO)[C@@H](O)[C@H](O)[C@@H]4O)[C@@H]3O)[C@@H](O)[C@H](O[C@H]3O[C@H](CO)[C@@H](O)[C@H](O)[C@@H]3O[C@H]3O[C@H](CO)[C@@H](O)[C@@H](O)[C@@H]3O[C@H]3O[C@H](CO)[C@@H](O)[C@H](O[C@H]4O[C@H](CO)[C@@H](O)[C@H](O[C@@H]5O[C@H](CO)[C@@H](O)[C@H](O)[C@@H]5O)[C@H]4O)[C@@H]3O)[C@@H]2O)[C@@H]1O
- a dolichyl beta-D-glucosyl phosphate (MNXM728545; metacycM:CPD-166), C86H142O9P, charge -1, SMILES CC(C)=CCC/C(C)=C/CC/C(C)=C/CC/C(C)=C\CC/C(C)=C\CC/C(C)=C\CC/C(C)=C\CC/C(C)=C\CC/C(C)=C\CC/C(C)=C\CC/C(C)=C\CC/C(C)=C\CC/C(C)=C\CC/C(C)=C\CC/C(C)=C\CCC(C)CCOP(=O)([O-])O[C@@H]1O[C@H](CO)[C@@H](O)[C@H](O)[C@H]1O
- CPD-18076 (MNXM1371175; seedM:cpd36987), C168H278N2O77P2, charge -2, SMILES CC(=O)N[C@H]1[C@H](O[C@H]2[C@H](O)[C@@H](NC(C)=O)[C@@H](OP(=O)([O-])OP(=O)([O-])OCCC(C)CC/C=C(/C)CC/C=C(/C)CC/C=C(/C)CC/C=C(/C)CC/C=C(/C)CC/C=C(/C)CC/C=C(/C)CC/C=C(/C)CC/C=C(/C)CC/C=C(/C)CC/C=C(/C)CC/C=C(/C)CC/C=C(\C)CC/C=C(\C)CCC=C(C)C)O[C@@H]2CO)O[C@H](CO)[C@@H](O[C@@H]2O[C@H](CO[C@H]3O[C@H](CO[C@H]4O[C@H](CO)[C@@H](O)[C@@H](O)[C@@H]4O[C@H]4O[C@H](CO)[C@@H](O)[C@H](O)[C@H]4O)[C@@H](O)[C@@H](O[C@H]4O[C@H](CO)[C@@H](O)[C@H](O)[C@@H]4O[C@H]4O[C@H](CO)[C@@H](O)[C@H](O)[C@@H]4O)[C@@H]3O)[C@@H](O)[C@H](O[C@H]3O[C@H](CO)[C@@H](O)[C@H](O)[C@@H]3O[C@H]3O[C@H](CO)[C@@H](O)[C@H](O)[C@@H]3O[C@H]3O[C@H](CO)[C@@H](O)[C@H](O[C@H]4O[C@H](CO)[C@@H](O)[C@H](O[C@H]5O[C@H](CO)[C@@H](O)[C@H](O)[C@H]5O[C@H]5O[C@H](CO)[C@@H](O)[C@H](O)[C@@H]5O)[C@H]4O)[C@@H]3O)[C@@H]2O)[C@@H]1O
- H(+) (MNXM1; mnx:PROTON), H, charge 1, SMILES [H+]
- C80 dolichol phosphate (MNXM731232; metacycM:CPD-17833), C80H131O4P, charge -2, SMILES CC(C)=CCC/C(C)=C/CC/C(C)=C/CC/C(C)=C\CC/C(C)=C\CC/C(C)=C\CC/C(C)=C\CC/C(C)=C\CC/C(C)=C\CC/C(C)=C\CC/C(C)=C\CC/C(C)=C\CC/C(C)=C\CC/C(C)=C\CC/C(C)=C\CCC(C)CCOP(=O)([O-])[O-]

The same reaction in each source database:
- ModelSEED: CPD-166 + CPD-5170 = H+ + DOLICHOLP + CPD-18076

Names: dolichyl-P-Glc:Glc2Man9GlcNAc2-PP-dolichol alpha-1,2-glucosyltransferase
EC numbers: 2.4.1.256 (dolichyl-P-Glc:Glc2Man9GlcNAc2-PP-dolichol alpha-1,2-glucosyltransferase)
Source identifiers: ModelSEED rxn42839
MetaNetX MNXR197060
